Compound: Dihydrotachysterol
KEGG compound C06957

## Properties
- Formula: C28H46O
- Exact mass: 398.3549
- Mol weight: 398.6642

## Classification
- Lipids > ST  Sterol lipids > ST03 Secosteroids > ST0301 Vitamin D2 and derivatives

## Comment
- Same as: D00299

## Cross-references
- CAS: 67-96-9
- PubChem: 9172
- ChEBI: 4591
- LIPIDMAPS: LMST03010056
- 3DMET: B05235
- NIKKAJI: J1.415J
